# Benzoin (JP18/USP)
KEGG drug D03091
Also called: Benzoin tincture; Anxixang (TN)

[Properties]
- Source: Styrax benzoin
- Component: Benzoic acid, Cinnamic acid, Vanillin, Sumaresinol, Siaresinol, Coniferyl alcohol

[Efficacy]
- Antiseptic, Protectant (topical), Pharmaceutic aid (emulsifying)

[Classification]
- Therapeutic category of drugs in Japan > 7  Agents not mainly for therapeutic purpose > 71  Dispensing medicines > 715  Emulsifying agents > 7150  Emulsifying agents
- Therapeutic category of drugs in Japan > 7  Agents not mainly for therapeutic purpose > 73  Public health agents > 731  Antiseptics > 7319  Others
- Risk category of Japanese OTC drugs > Third-class OTC drugs > Crude drugs > Benzoin
- Traditional Chinese Medicine in Japan > Crude drugs > Other drugs > Drugs for resuscitation
- Crude drugs > Dicot plants: asterids > Styracaceae (storax family)
- Drugs listed in the Japanese Pharmacopoeia > Crude drugs

[Comment]
- Styracaceae (storax family) Styrax benzoin resin
- Major component: Benzoic acid
- Therapeutic category: 7150 7319
- Product: D03091<JP>

[Cross-references]
- PubChem: 17397246
- » Japanese version   » Back
